Pathway figure: mTOR and its tight regulation for iNKT cell development and effector function
Paper: mTOR and its tight regulation for iNKT cell development and effector function. Wei Yang, et al. Mol Immunol. ;68(2 0 0):536-545. PMC4679438, F2
Candidate Homo sapiens genes, from OCR of the figure and alias matching: CD1D, FYN, PDK1, RASGRP1, RHEB, TSC1
Candidate Mus musculus genes, from OCR of the figure and alias matching: Fyn, Pdk1, Rasgrp1, ras, Rheb, Tsc1

Caption: Engagement of the TCR as well as the iVα14TCR leads to activation of PLCγ1, which hydrolyzes membrane bound PIP2 into membrane bound DAG and soluble IP3. IP3 binds to its receptor on ER, leading to subsequent influx of calcium and activation of calcinuerin. Activated calcinuerin dephosphorylates NFAT to induce its nuclear localization and activation of transcription of target genes. DAG associates with and activates RasGRP1, leading to the activation of the Ras-Mek1/2-Erk1/2 pathway. In thymocytes, this pathway acts upstream of TSC1/2-mTOR as well as PI3K/Akt to induce both mTORC1 and mTORC2 activation. Together with the SLAM/SAP/Fyn pathway, DAG also associates with and activates the PKCθ-Carma1/Bcl10-IKK-NF-κB pathway. Carma1 also promotes mTORC1 activation following TCR engagement. In thymocytes, DGKs terminate DAG by converting it to phosphatidic acid (PA) and negatively control the activation of both mTORC1 and mTORC2.
